Regulated entity: DOCK1
Type: protein
Organism: Homo sapiens
Identifier: Q14185
Protein name: Dedicator of cytokinesis protein 1

Curated causal relations that act on it:
- AUTS2 (Autism susceptibility gene 2 protein) up-regulates the activity of DOCK1 by binding.
  Evidence (PMID 25533347; Mus musculus, N1E-115 cell): Mutations in the Autism susceptibility candidate 2 gene (AUTS2), whose protein is believed to act in neuronal cell nuclei, have been associated with multiple psychiatric illnesses, including autism spectrum disorders, intellectual disability, and schizophrenia. Here we show that cytoplasmic AUTS2 is involved in the regulation of the cytoskeleton and neural development. AUTS2 activates Rac1 to induce lamellipodia but downregulates Cdc42 to suppress filopodia. Our loss-of-function and rescue experiments show that a cytoplasmic AUTS2-Rac1 pathway is involved in cortical neuronal migration and neuritogenesis in the developing brain. These results suggest that FL-AUTS2 can activate Rac1 via interaction with P-Rex1 and the Elmo2/Dock180 complex to regulate actin dynamics in N1E-115 cells.
- SNX5 (Sorting nexin-5) up-regulates the activity of DOCK1 by binding.
  Evidence (PMID 18596235; Homo sapiens, HeLa cell): SNX5 Is a Novel Binding Partner of the DHR1 Domain of DOCK180. In summary, we found that DOCK180 regulates transport of CI-MPR via SNX5 binding.
- EGFR (Epidermal growth factor receptor) up-regulates the activity of DOCK1 by phosphorylation at Ser1250 (HAKLLKWsEDVCVAH).
  Evidence (PMID 23728337; Homo sapiens): Here we report that EGFRvIII induces serine phosphorylation at serine residue 1250 (S1250) of Dock180 (p-Dock180 S1250 ) and that p-Dock180 S1250 is required for EGFRvIII-promoted Rac1 activation, glioblastoma cell growth, survival and invasion in vitro and in vivo . We demonstrate that EGFRvIII induces serine phosphorylation of Dock180, stimulates Rac1 activation and glioma cell migration.
- MAPK1 (Mitogen-activated protein kinase 1) acts, with unknown effect, on DOCK1 by phosphorylation at Thr1772 (QQTPPPVtPRAKLSF).
  Evidence (PMID 22028470; Mus musculus, NIH-3T3 cell): We have optimized a chemical genetic system using analog-sensitive ERK2, a form of ERK2 engineered to use an analog of adenosine 5'-triphosphate (ATP), to tag and isolate ERK2 substrates in vitro. This approach identified 80 proteins phosphorylated by ERK2, 13 of which are known ERK2 substrates. With this improved methodology, we detected 98 sites directly phosphorylated by ERK2 on 80 proteins from NIH 3T3-L1 fibroblasts. Thirteen of these proteins are known substrates and the rest represent previously unknown kinase/substrate interactions. (table1)